Mpzl2 mouse PMID:23951051
GO-CAM causal activity model. Organism: Mus musculus.

Activities:
1. activity of Mpzl2 [PMID 23951051]
   is causally upstream of or within immune response [PMID 23951051]

Gene products: Mpzl2